DMSP demethylation pathway from R
Regulatory and Functional Diversity of Methylmercaptopropionate Coenzyme A Ligases from the Dimethylsulfoniopropionate Demethylation Pathway in Ruegeria pomeroyi DSS-3 and Other Proteobacteria. Hannah A. Bullock, et al. J Bacteriol. 2014 Mar;196(6):1275-1285. PMC3957724, F1

DMSP demethylation pathway from R. pomeroyi DSS-3 and “Ca. Pelagibacter ubique” HTCC1062 ().
